Curated chemical-gene interactions, Comparative Toxicogenomics Database
Organism: Oryctolagus cuniculus

Interactions in context:
- UGT1A7 protein results in increased glucuronidation of the compound (PMID 9264550)

Compound: 4-hydroxyestrone (MeSH C026418)
